Glycerol fermentation in Thermotoga maritima (strain ATCC 43589 / DSM 3109 / JCM 10099 / NBRC 100826 / MSB8)

Class: Polyol metabolism

Sub-pathway: glycerone phosphate from glycerol (oxidative route)
Step 1 of 2: Glycerol dehydrogenase, gene gldA (TM_0423), UniProt Q9WYQ4, EC 1.1.1.6
  glycerol + NAD(+) = dihydroxyacetone + NADH + H(+) [RHEA:13769]
  Cofactors: Zn(2+)
